MNXR144783: generic acyl acp of phospholipids assembly

Reaction: 2 cis-hexadec-7-enoyl-acp + 6 cis-octadec-9-enoyl-acp + octadenoyl-acp + palmitoyl-[acyl-carrier protein] = 10 generic acyl-acp for phospholipids
Not balanced or not checked.
Compounds:
- cis-hexadec-7-enoyl-acp (MNXM6217; seedM:cpd16625)
- cis-octadec-9-enoyl-acp (MNXM6218; seedM:cpd16636)
- octadenoyl-acp (MNXM6365; seedM:cpd16629)
- palmitoyl-[acyl-carrier protein] (MNXM728536; chebi:5697), C16H31OS*, charge 0, SMILES [*]SC(=O)CCCCCCCCCCCCCCC
- generic acyl-acp for phospholipids (MNXM8641; seedM:cpd16596)

The same reaction in each source database:
- ModelSEED rxn12338 (generic acyl acp of phospholipids assembly; ACYL-ACP_PL-ASSEMBLY-RXN): 0.1 hexadecanoyl-acp + 0.2 cis-hexadec-7-enoyl-acp + 0.1 octadenoyl-acp + 0.6 cis-octadec-9-enoyl-acp = generic acyl-acp for phospholipids
